MLH1 (Homo sapiens): relations recorded in Comparative Toxicogenomics Database
This database curates links between chemicals and genes. Its gene-to-gene pairs are inferred by rule, often only because both genes are linked to the same chemical, so the cited papers may not show a direct effect.

MLH1 changes the state of PARP1 [PMID 15831465]; PTK2 [PMID 15831465].
MLH1 controls expression of CCNB1 [PMID 23296099]; CDC25C [PMID 23296099]; CDK1 [PMID 23296099].
MLH1 has its expression controlled by CYP3A4 [PMID 33884520]; KDM1A [PMID 25043185]; KDM5B [PMID 25043185]; MIR184 [PMID 35690295]; RCOR1 [PMID 25043185].
MLH1 has its state changed by ABCB1 [PMID 25728017, 28903495]; ALAD [PMID 16341691, 19515364, 20510440, 28903495, 30025905, 30081045]; ALDH2 [PMID 28212632, 28903495]; BACH1 [PMID 28903495, 36096218]; GCLM [PMID 25728017, 28903495]; GSTT1 [PMID 25728017, 28903495]; HECTD4 [PMID 28212632, 28903495]; KDM1A [PMID 25043185]; MT2A [PMID 22005883, 28903495]; MYL2 [PMID 28212632, 28903495]; RCOR1 [PMID 25043185]; SLC11A2 [PMID 25483413, 28903495]; SLC4A7 [PMID 17687451, 28903495]; STIM1 [PMID 24953315, 28903495]; TRPC1 [PMID 24953315, 28903495]; VDR [PMID 19515364, 20692022, 23433214, 28903495].
MLH1 is affected by (-)-epigallocatechin 3-gallate [PMID 14633667, 22079256]; (S)-naringenin [PMID 36235125]; 17beta-estradiol [PMID 22082530, 23804311]; 4,4'-sulfonyldiphenol [PMID 31601247]; 4-(N-nitrosomethylamino)-1-(3-pyridyl)butan-1-one [PMID 32326378]; 4-hydroxynon-2-enal [PMID 12419474]; 5-aza-2'-deoxycytidine [PMID 18069755, 19032668, 19080631, 19259094, 19417133, 21875463 and 2 more]; Arsenic [PMID 29499398]; CGP 52608 [PMID 28238834]; Copper [PMID 30911355]; Enterolactone [PMID 19167446]; L-ascorbic acid [PMID 15831465]; N-acetyl-L-cysteine [PMID 28690196, 29854080]; N-methyl-N'-nitro-N-nitrosoguanidine [PMID 17671175]; N-methyl-N-nitrosourea [PMID 16204460]; Vitamin E [PMID 29854080]; acrolein [PMID 32699268, 32845096]; alpha-pinene [PMID 32699268]; arecoline [PMID 17682004]; aristolochic acid A [PMID 33212167]; atrazine [PMID 22378314, 30877919]; belinostat [PMID 19259094]; benzo[a]pyrene [PMID 27901495, 28461126, 30157460]; benzo[e]pyrene [PMID 30157460]; bisphenol A [PMID 22121209, 25181051, 28582417, 29275510, 30816183, 30877919 and 1 more].
MLH1 is affected by bromoacetate [PMID 19753638]; cadmium dichloride [PMID 28690196]; chelator [PMID 30911355]; chromium(6+) [PMID 19376149, 30690063]; cisplatin [PMID 21064154, 27392435, 27594783]; copper(II) sulfate [PMID 19549813]; coumestrol [PMID 19167446]; cyclosporin A [PMID 20106945, 25562108]; desferrioxamine B [PMID 35690295]; diethylstilbestrol [PMID 15766595]; dioxygen [PMID 25043185, 28472268]; doxorubicin [PMID 36634904]; fulvestrant [PMID 31601247]; gefitinib [PMID 16685379]; hydrogen peroxide [PMID 29854080]; lead(0) [PMID 28903495]; lycopene [PMID 16886892]; methapyrilene [PMID 30157460]; nickel dichloride [PMID 28472268]; olaparib [PMID 22194930]; ozone [PMID 32699268, 32845096]; paracetamol [PMID 22230336]; pesticide [PMID 28396702]; potassium chromate [PMID 22079256, 22714537]; quinoline [PMID 19417133].
MLH1 is affected by sodium arsenite [PMID 12634122, 23804311, 28472268, 28690196]; sterigmatocystin [PMID 23296099]; temozolomide [PMID 20980775]; tert-butyl hydroperoxide [PMID 12419474, 35690295]; trichostatin A [PMID 18069755]; valproic acid [PMID 25979313]; volatile organic compound [PMID 32699268].
MLH1 is in a complex with KDM1A; MSH2 [PMID 9469823, 10748159, 10783165, 11441019, 16204460]; PMS2 [PMID 7892206, 9469823, 10748105, 10748159, 11427529, 11441019 and 2 more]; RORA.